SynGO synapse annotation of Snx14
Organism: Mus musculus
Type: Gene Ontology causal activity model
Rationale: Fig2F: Immunocytochemistry demonstrates that Snx14 colocalises with dendritic marker MAP2 in dissociated mouse cortical neurons. Fig2E: Dissociated mouse cortical neurons were transfected with pZsGreen1-Snx14 plasmid and subsequently immunostained with mouse anti-SNX14 antibody and showed colocalisation with ZsGreen1. This indicates the specificity of the anti-SNX14 antibody. 18/01/2021 Dnyanada: The generic term "synapse" was used for this annotation as the paper only shows the presence of SNX14 puncta on dendrites.. Experimental description: C57BL/6 mouse (E15.5) cortices were dissected and used for immunocytochemistry.

Annotated activities:
1. activity of Snx14 [PMID 24859318]
   occurs in: synapse (part of cerebral cortex) [PMID 24859318]

Gene products: Snx14